Photoreceptor maintenance enabled by rlbp1a Drer
Organism: Danio rerio
Type: Gene Ontology causal activity model
Gene products: rlbp1a

Activities:
1. activity of rlbp1a [mutant phenotype: PMID 34668483]
   is causally upstream of or within photoreceptor cell maintenance [mutant phenotype: PMID 34668483]